Organism: Homo sapiens
Source: CollecTRI2
Regulator class: candidate transcription cofactor
Content: signed links from curated resources and from text mining of abstracts (ExTRI2); counts in brackets are statements of an increase or a decrease

Activated targets (9):
- CASP1 (caspase 1): ExTRI2; PMID 19934260, 21832040, 17623017
- CASP9 (caspase 9): ExTRI2; PMID 16979168
- EGFR (epidermal growth factor receptor): ExTRI2 (3 up, 0 down); PMID 23836884, 17440072, 29039605
- GDPD3 (glycerophosphodiester phosphodiesterase domain containing 3): ExTRI2; PMID 30224518
- GDE1 (glycerophosphodiester phosphodiesterase 1): ExTRI2; PMID 28452374
- CASP8 (caspase 8): ExTRI2; PMID 17623017, 11832235
- MIR660 (microRNA 660): ExTRI2; PMID 28452374
- MIR28 (microRNA 28): ExTRI2; PMID 28452374
- REST (RE1 silencing transcription factor): SIGNOR (2 up, 0 down); PMID 21832040

Repressed targets (1):
- AR (androgen receptor): ExTRI2, SIGNOR (1 up, 3 down); PMID 16027218

Targets with no sign in the literature, given a positive sign by the database's default rules (7):
- DHFR (dihydrofolate reductase): ExTRI2; PMID 2300058, 1569952
- CASP10 (caspase 10): ExTRI2; PMID 17623017
- NFKB1 (nuclear factor kappa B subunit 1): ExTRI2; PMID 1740105
- CLC (Charcot-Leyden crystal galectin): ExTRI2; PMID 15533941
- TCN2 (transcobalamin 2): ExTRI2; PMID 9632663
- RYK (receptor like tyrosine kinase): ExTRI2; PMID 17452370
- ELN (elastin): ExTRI2; PMID 9417924

Regulator: HIP1 (huntingtin interacting protein 1)
